Geranylgeranyl diphosphate biosynthesis in African swine fever virus (isolate Warthog/Namibia/Wart80/1980) (ASFV)

Class: Isoprenoid biosynthesis

Sub-pathway: geranylgeranyl diphosphate from farnesyl diphosphate and isopentenyl diphosphate
Step 1 of 1: Trans-prenyltransferase, gene War-084, UniProt P0C9E1, EC 2.5.1.-, 2.5.1.1, 2.5.1.29, 2.5.1.10
  isopentenyl diphosphate + dimethylallyl diphosphate = (2E)-geranyl diphosphate + diphosphate [RHEA:22408]
  isopentenyl diphosphate + (2E)-geranyl diphosphate = (2E,6E)-farnesyl diphosphate + diphosphate [RHEA:19361]
  isopentenyl diphosphate + (2E,6E)-farnesyl diphosphate = (2E,6E,10E)-geranylgeranyl diphosphate + diphosphate [RHEA:17653]
  isopentenyl diphosphate + (2E,6E,10E)-geranylgeranyl diphosphate = (2E,6E,10E,14E)-geranylfarnesyl diphosphate + diphosphate [RHEA:25694]
  Cofactors: Mg(2+)
  Location: Host endoplasmic reticulum. Host membrane; Single-pass membrane protein
